MNXR155144: Transport by Oat1/Oat3 into Extracellular Space

Reaction: 2-oxoglutarate [side 1] + 5-Hydroxytryptophol [side 2] = 2-oxoglutarate [side 2] + 5-Hydroxytryptophol [side 1]
Mass and charge balanced. Transport between compartments.

The same reaction in each source database:
- BiGG CE1918te (Transport by Oat1/Oat3 into Extracellular Space): 2-Oxoglutarate [extracellular] + 5-hydroxytryptophol [cytosol] = 2-Oxoglutarate [cytosol] + 5-hydroxytryptophol [extracellular]
- VMH CE1918te: 2-Oxoglutarate [cytosol] + 5-hydroxytryptophol [extracellular] => 2-Oxoglutarate [extracellular] + 5-hydroxytryptophol [cytosol]
